The impact of EGFR-ERK pathway on the type I interferon response in human keratinocytes
The MEK Inhibitors Trametinib and Cobimetinib Induce a Type I Interferon Response in Human Keratinocytes. Daniela Lulli, et al. Int J Mol Sci. 2017 Oct;18(10):2227. PMC5666906, F6

Schematic representation of the impact of EGFR-ERK pathway on the type I interferon response in human keratinocytes. (A) Through a molecular mechanism not yet detailed, active EGFR-ERK pathway down-regulates the transcription factor IRF1, thereby keeping under control the expression of genes responsible of the type I interferon response; (B) Impairment of the EGFR-ERK pathway due to anti-EGFR and anti-MEK drugs leads to enhanced levels of IRF1. This transcription factor is actively implicated in the expression of the type I interferon gene cluster, including IFN-κ, in its turn responsible of STAT1 activation and eventual up-regulation of genes involved in the anti-viral defense and in the immune response. Dashed arrows indicate suppressed steps in the signaling pathway. T bars indicate drug-mediated inhibition.

Text mining of the figure suggests these Homo sapiens genes: EGFR, IFNK, STAT1, IRF1, IFIT1, IFIT2, CCL2
